Predicted human protein complexes, hu.MAP 2.0, confidence level 4 of 5 (1 is the highest)

Complex 04145: FERMT2, WDR20
Complex 04146: DDX51, WDR89, NOL8, URB1, URB2
Complex 04147: UQCR10, UQCRH, CYC1
Complex 04152: IQGAP3, MYH10, MYL6B, MYH14, MYL6
Complex 04158: ZC3H7B, ZC3H7A, RNF214, N4BP2, SMG1
Complex 04163: DENND5A, RAB6C, RAB6B
Complex 04166: FASTKD2, OR51E2, VSIG8, APIP
Complex 04169: LAMB1, LAMA5, UGGT2, LAMB2, LAMC1, EEA1
Complex 04171: PRSS33, SAC3D1
Complex 04179: PADI1, STAP2, BRDT
Complex 04180: CHCHD5, PRKD1, FUCA1, MARK2
Complex 04183: ITLN2, NACC1, ZBTB9, ITLN1, ELOA
Complex 04187: HDHD2, LHPP
Complex 04194: ZBTB38, HOXB5, SIRT1, LYN
Complex 04201: RHOBTB1, RHOBTB2, APBB3, APLP2, CST5
Complex 04209: SLC20A1, FLVCR1, MICA, PHF7
Complex 04212: EEF1A2, TTLL12, PBDC1, NXPH2
Complex 04215: ARHGAP1, GOLPH3, GMPPA, NLRP3, RCC1L
Complex 04219: OSBPL5, PRR11
Complex 04224: USP32, FDFT1, RTL10
Complex 04231: VIPAS39, VPS33B, MATN4
Complex 04235: IFFO2, XRCC4, IFFO1, LIG4, APTX
Complex 04236: TNFRSF10B, TNFRSF10A, CASP8, FADD, UGCG, FAS
Complex 04243: CYP1A1, USP47, EMG1
Complex 04246: ALDH4A1, LGALS3, LYPLA1, FABP5, PPIA, MDH1, MSRA, PGM1, ME3, DBI
Complex 04250: ZKSCAN4, ZSCAN20, ZKSCAN3, ZNF213, PGBD1
Complex 04253: APOA1, APOA2, SNX27, CDS1, TTR
Complex 04254: MAB21L1, MEIS2, MEIS3, PBX3, PBX4, PIGL
Complex 04256: UCKL1, UCK2, UPRT
Complex 04257: TBKBP1, OPTN, TBK1
Complex 04260: ALDH8A1, ALDH1B1, ALDH6A1, LYPLA1, ABAT
Complex 04263: UBE2V2, CBR3, CBR1
Complex 04272: HSBP1, NOSIP, TXLNG
Complex 04277: ANKRD29, ADD1, ADD2
Complex 04278: CTNNA3, CDH24, CDH12, CDH2, CDH4
Complex 04281: METTL21A, HSPA1B, ICA1, CLPB, PAG1
Complex 04283: BAIAP2, NHSL3
Complex 04286: MEX3B, MEX3A
Complex 04290: DNAAF5, XPOT
Complex 04292: FOXJ1, RFX3, RFX1